# Riluzole Predicted Metabolism Pathway (SMP0174614, PW176289)

Organism: Homo sapiens
Category: Metabolic

## Summary
Metabolites of Riluzole are predicted with biotransformer.

## Proteins
Cytochrome P450 3A4 (CYP3A4, P08684)

## Compounds and other labels in the diagram
Liver; Riluzole

## References
PMID 35536252, PMID 11181494, PMID 3460094, PMID 3267210